Organism: Homo sapiens

Regulation collected from pathway and interaction resources:
FOXP3 (Forkhead box protein P3) regulates transcription of [this gene product] [HTRIdb; PMID 20554955]
XBP1 (X-box-binding protein 1) represses transcription of [this gene product] [GEREDB, TRRUST, DoRothEA confidence D; PMID 19265690]
hsa-miR-205-5p targets the mRNA of [this gene product] [miRTarBase; PMID 31602229]
Binding partners, no direction known: [this gene product] [HINT, HPRD; PMID 19084538, 28877505, 9492298]; HSPA5 [HPRD, SPIKE; PMID 9492298, 16713569]; UBQLN4 [HPRD, SPIKE; PMID 16713569]

Intercellular roles and location: intracellular

Target: ERP29
Identifier: P30040
Protein name: Endoplasmic reticulum resident protein 29